Category: Prostate adenocarcinoma
Organism: Homo sapiens
Source: UniProt tissue, tissue

Members (2):
- BAX, ITGA2B